bisphenol F
Gallus gallus, Comparative Toxicogenomics Database, MeSH C000611646

Bisphenol F results in increased expression of mRNA:
- ALDH1A1, APOV1, AVD, CYP1A4, LBFABP, LEAP2, MGST3, SULT1E1 (PMID 33465250)
- CPT1A, CTSD, CYP7A1, ELOVL2, ORM1, VTG2 (PMID 35138540)

Bisphenol F results in decreased expression of mRNA:
- APOB, CYP3A7, FOXA1, GADD45A, HMOX1, SCD (PMID 33465250)
- POLK (PMID 35138540)

Effects on cell and tissue processes:
- bisphenol F results in decreased male somatic sex determination, in Embryo, Nonmammalian, Testis (PMID 33010167)
- bisphenol F results in increased negative regulation of ATP biosynthetic process, in Hepatocytes, Cell Line, Tumor, Spheroids, Cellular (PMID 35138540)
